Curated chemical-gene interactions, Comparative Toxicogenomics Database
Organism: Mammalia

The compound binds to protein:
- NR1I2 (PMID 15792627)

Compound: Plant Extracts (MeSH D010936)
